TCB3 binds and transfers phospholipids between membranes, tricalbins are involved in phospholipid homeostasis
Organism: Saccharomyces cerevisiae S288C
Type: Gene Ontology causal activity model
Gene products: TCB1, TCB2, TCB3

Activities:
1. phospholipid binding, enabled by TCB3 [direct assay: PMID 33933446]
   part of: intermembrane phospholipid transfer [PMID 33933446]

2. activity of TCB1 [genetic interaction: PMID 35440494]
   is causally upstream of or within phospholipid homeostasis [genetic interaction: PMID 35440494]

3. activity of TCB2 [genetic interaction: PMID 35440494]
   is causally upstream of or within phospholipid homeostasis [genetic interaction: PMID 35440494]

4. activity of TCB3 [genetic interaction: PMID 35440494]
   is causally upstream of or within phospholipid homeostasis [genetic interaction: PMID 35440494]